# Adult colon
Organism: Homo sapiens
Source: UniProt tissue, tissue

Members (5):
1. HTR3D, HTR3E, MUC3B, OSR1, SLC67A1